Leukotriene C4 synthase (LTC4S, UniProt Q16873)

Organism: Homo sapiens
EC: 4.4.1.20
Copies in the complex: 3

Function:
Catalyzes the conjugation of leukotriene A4 with reduced glutathione to form leukotriene C4.

Reactions catalysed:
Leukotriene A4 + Glutathione => Leukotriene C4